Possible Homo sapiens genes, matched automatically to the figure's text: PPP3CA, PPP3CB, PPP3CC, PPP3R1, PPP3R2, PRKD3, PRKCA, PRKCB, PRKCD, PRKCE, PRKCG, PRKCH, PRKCI, PRKCQ, PRKCZ

Caption: (A) The fungal cell wall and the targets that have been explored for antifungal development: β-D-glucan synthase, chitin synthase, and the enzyme Gwt1 from the GPI anchor pathway; (B) Echinocandin exposure causes cell wall stress by inhibition of the β-D-glucan synthase. The protein kinase C (PKC), high osmolarity glycerol response (HOG), and Ca+2-calcineurin pathways have been implicated in the response to cell wall damage and chitin synthase hyper stimulation. Calcineurin is a client protein for the Hsp90 chaperone and genetic compromise of the gene HSP90 reduces the tolerance mechanism.
Paper: Fungal Cell Wall: Emerging Antifungals and Drug Resistance. Soraia L. Lima, et al. Front Microbiol. 2019;10:2573. PMC6881460, F1
Pathway figure: Fungal Cell Wall: Emerging Antifungals and Drug Resistance.
